# CAPN7-CHMP1B-IST1 complex

Organism: Homo sapiens
Source: CORUM
Cell line: HEK293T cells
Purification: anti tag coimmunoprecipitation
Reference: PMID 21616915

Co-immunoprecipitation assays demonstrated that the interaction between CAPN7 and CHMP1B and between CAPN7 and IST1 became stronger when IST1 or CHMP1B was additionally coexpressed.

Subunits (3):
- CAPN7 (calpain 7): Calpain-7
- CHMP1B (charged multivesicular body protein 1B): Charged multivesicular body protein 1b
- IST1 (IST1 factor associated with ESCRT-III): IST1 homolog
